Sulfasalazine
organism not stated, Comparative Toxicogenomics Database, MeSH D012460

Sulfasalazine results in increased activity of protein:
- ABCC2, ABCG2 (PMID 22683417)

Interactions in context:
- raloxifene-4'-beta-glucuronide inhibits the reaction [Sulfasalazine results in increased activity of ABCC2 protein] (PMID 22683417)
- Raloxifene Hydrochloride inhibits the reaction [Sulfasalazine results in increased activity of ABCC2 protein] (PMID 22683417)
- raloxifene-4'-beta-glucuronide inhibits the reaction [Sulfasalazine results in increased activity of ABCG2 protein] (PMID 22683417)
- raloxifene-6-beta-glucuronide inhibits the reaction [Sulfasalazine results in increased activity of ABCG2 protein] (PMID 22683417)
- Raloxifene Hydrochloride inhibits the reaction [Sulfasalazine results in increased activity of ABCG2 protein] (PMID 22683417)
- Sulfasalazine promotes the reaction [ABCG2 protein results in increased hydrolysis of Adenosine Triphosphate] (PMID 32212926)
- Vanadates inhibits the reaction [Sulfasalazine promotes the reaction [ABCG2 protein results in increased hydrolysis of Adenosine Triphosphate]] (PMID 32212926)
- Sulfasalazine inhibits the reaction [lipopolysaccharide, E. coli O26-B6 results in increased expression of CXCL8 mRNA] (PMID 24603311)
- Sulfasalazine inhibits the reaction [Tetradecanoylphorbol Acetate results in increased expression of IFNG mRNA] (PMID 24603311)
- Sulfasalazine inhibits the reaction [lipopolysaccharide, E. coli O26-B6 results in increased expression of IL1B mRNA] (PMID 24603311)
- Sulfasalazine inhibits the reaction [Tetradecanoylphorbol Acetate results in increased expression of IL2 mRNA] (PMID 24603311)
- Sulfasalazine inhibits the reaction [XDH protein results in increased abundance of Reactive Oxygen Species] (PMID 3840323)

Effects on cell and tissue processes:
- Sulfasalazine results in increased cellular oxidant detoxification (PMID 9825118)
- [Sulfasalazine results in increased cellular oxidant detoxification] which results in decreased abundance of Hydroxyl Radical (PMID 9825118)
- [Sulfasalazine results in increased cellular oxidant detoxification] which results in decreased abundance of Hypochlorous Acid (PMID 9825118)
- [Sulfasalazine results in increased cellular oxidant detoxification] which results in decreased abundance of Superoxides (PMID 9825118)
